Synthesis of Dihydropyrans by Silyl-Prins Cyclization of Z-Vinylsilyl Alcohols
Changing the Reaction Pathway of Silyl-Prins Cyclization by Switching the Lewis Acid: Application to the Synthesis of an Antinociceptive Compound. Carlos Díez-Poza, et al. J Org Chem. 2023 Jun 2;88(11):6776-6783. PMC10242753, S1
